(4E,8E)-10-(4-hydroxy-6-methoxy-7-methyl-3-oxo-1,3-dihydro-2-benzofuran-5-yl)-(3R)-hydroxy-4,8-dimethyldeca-4,8-dienoyl-CoA (cpd39364) in ModelSEED biochemistry

formula C43H58N7O22P3S, charge -4; SMILES COc1c(C)c2c(c(O)c1C/C=C(\C)CC/C=C(\C)[C@H](O)CC(=O)SCCNC(=O)CCNC(=O)[C@H](O)C(C)(C)COP(=O)([O-])OP(=O)([O-])OC[C@H]1O[C@@H](n3cnc4c(N)ncnc43)[C@H](O)[C@@H]1OP(=O)([O-])[O-])C(=O)OC2; InChIKey SLRWGIUROXWJNC-CVEXOHRESA-J

Synonyms: 3R-OH-MFDHMP-3C-CoA(4-); 4-[(3R)-hydroxy-4,8-dimethyl-(4E,8E)-decadienoyl-CoA]-5-O-methyl-3-hydroxy-6-methyl-phthalide(4-)

ChEBI 167863

Consumed in:
- (4E,8E)-10-(4-hydroxy-6-methoxy-7-methyl-3-oxo-1,3-dihydro-2-benzofuran-5-yl)-(3R)-hydroxy-4,8-dimethyldeca-4,8-dienoyl-CoA <=> H2O + (2E,4E,8E)-10-(4-hydroxy-6-methoxy-7-methyl-3-oxo-1,3-dihydro-2-benzofuran-5-yl)-4,8-dimethyldeca-2,4,8-trienoyl-CoA (rxn56265)
- NAD + (4E,8E)-10-(4-hydroxy-6-methoxy-7-methyl-3-oxo-1,3-dihydro-2-benzofuran-5-yl)-(3R)-hydroxy-4,8-dimethyldeca-4,8-dienoyl-CoA <=> NADH + H+ + (4E,8E)-10-(4-hydroxy-6-methoxy-7-methyl-3-oxo-1,3-dihydro-2-benzofuran-5-yl)-3-oxo-4,8-dimethyldeca-4,8-dienoyl-CoA (rxn56266)